MLLT3
Organism: Homo sapiens

Complexes listed under this subunit:
1. MLLT3, BCOR [PDB; PDB:6b7g]
2. MLLT3, DOT1L [PDB; PDB:2mv7]
3. MLLT3 x2 [PDB; PDB:5yyf, PDB:7vkh]
4. CCNT2, MLLT3, DOT1L [KEGG-MEDICUS]